Organism: Haloferax volcanii (strain ATCC 29605 / DSM 3757 / JCM 8879 / NBRC 14742 / NCIMB 2012 / VKM B-1768 / DS2) (Halobacterium volcanii)

Member: Probable 2-keto-3-deoxyxylonate dehydratase, gene xacE (HVO_B0027), UniProt D4GP28, EC 4.2.1.141
  2-dehydro-3-deoxy-D-arabinonate = 2,5-dioxopentanoate + H2O [RHEA:35807] PMID:19584053
  Evidence for the pathway: experimental (PMID:19584053)
Member: Alpha-ketoglutarate semialdehyde dehydrogenase, gene xacF (HVO_B0039), UniProt D4GP41, EC 1.2.1.26
  2,5-dioxopentanoate + NADP(+) + H2O = 2-oxoglutarate + NADPH + 2 H(+) [RHEA:11296] PMID:19584053
  Function: Alpha-ketoglutarate semialdehyde dehydrogenase involved in the degradation of D-xylose, a major component of hemicelluloses such as xylan. Catalyzes the fifth reaction in the xylose utilization pathway through dehydratation of alpha-ketoglutarate semialdehyde (2,5-dioxopentanoate) into alpha-ketoglutarate.
  Evidence for the pathway: experimental (PMID:19584053)

Pathway: D-xylose degradation (carbohydrate metabolism) in Haloferax volcanii (strain ATCC 29605 / DSM 3757 / JCM 8879 / NBRC 14742 / NCIMB 2012 / VKM B-1768 / DS2) (Halobacterium volcanii).
